Fructose and mannose metabolism in Corynebacterium striatum
Subsystem of iCstr1116FB23 (BioModels MODEL2304270004), a genome-scale metabolic model of Corynebacterium striatum. It holds 10 reactions and 7 genes.

- ATP + D-Mannose => ADP + H+ + D-Mannose 6-phosphate in the default. Hexokinase (D-mannose:ATP) (EC 2.7.1.1, 2.7.1.7), no gene assigned. Rhea 11028, 11029; KEGG R01326; MetaNetX MNXR95795.
- D-Mannose 6-phosphate <=> D-Fructose 6-phosphate in the default. Mannose-6-phosphate isomerase (EC 5.3.1.8), encoded by I6I73_04240. KEGG R01819; MetaNetX MNXR101382.
- D-Mannitol 1-phosphate + Nicotinamide adenine dinucleotide <=> D-Fructose 6-phosphate + H+ + Nicotinamide adenine dinucleotide - reduced in the default. Mannitol-1-phosphate 5-dehydrogenase (EC 1.1.1.17), no gene assigned. Rhea 19661, 19662; KEGG R02703; MetaNetX MNXR101311.
- D-Mannose 1-phosphate <=> D-Mannose 6-phosphate in the default. Phosphomannomutase (EC 5.4.2.8), encoded by I6I73_11215 or I6I73_04280. Rhea 11140, 11141; KEGG R01818; MetaNetX MNXR101729.
- Nicotinamide adenine dinucleotide + D-Sorbitol => D-Fructose + H+ + Nicotinamide adenine dinucleotide - reduced in the default. D sorbitol dehydrogenase  D fructose producing (EC 1.1.1.14, 1.1.1.15), encoded by I6I73_11710. Rhea 33031, 33032; KEGG R00875; MetaNetX MNXR104283.
- ATP + D-Fructose => ADP + D-Fructose 6-phosphate + H+ in the default. Hexokinase (D-fructose:ATP) (EC 2.7.1.1, 2.7.1.4), encoded by I6I73_05615. KEGG R00867; MetaNetX MNXR100614.
- Dihydroxyacetone phosphate <=> Glyceraldehyde 3-phosphate in the default. Triose-phosphate isomerase (EC 5.3.1.1), encoded by I6I73_01675. Rhea 18585, 18586; KEGG R01015; MetaNetX MNXR104918.
- GDP-D-mannose + H2O => GMP + 2 H+ + D-Mannose 1-phosphate in the default. GDP-mannose phyrophosphatase (EC 3.6.1.-, 3.6.1.21), no gene assigned. Rhea 27978, 27979; KEGG R00881; MetaNetX MNXR100092.
- GTP + H+ + D-Mannose 1-phosphate => GDP-D-mannose + Diphosphate in the default. Mannose 1 phosphate guanylyltransferase (EC 2.7.7.13), encoded by I6I73_04300. Rhea 15229, 15230; KEGG R00885; MetaNetX MNXR101375.
- GDP + H+ + D-Mannose 1-phosphate => GDP-D-mannose + Phosphate in the default. Mannose-1-phosphate guanylyltransferase (GDP) (EC 2.7.7.22), encoded by I6I73_04300. Rhea 12905, 12906; KEGG R00883; MetaNetX MNXR101376.